# Early B-cell factors
Organism: Homo sapiens
Source: HGNC, mainclass

Members (4):
EBF1, EBF2, EBF3, EBF4